Reaction: nonane-4,6-dione acylhydrolase
KEGG reaction R03781

Equation:
Nonane-4,6-dione + H2O <=> Pentan-2-one + Butanoic acid

Compounds:
H2O (C00001, H2O)
Butanoic acid (C00246, C4H8O2)
Pentan-2-one (C01949, C5H10O)
Nonane-4,6-dione (C02445, C9H16O2)

Substrate-product pairs:
Pentan-2-one / Nonane-4,6-dione (RC00326)
Butanoic acid / Nonane-4,6-dione (RC00995)

Enzymes:
beta-diketone hydrolase (EC 3.7.1.7)

Cross-references:
RHEA: 11911
